Class: G protein-coupled receptor

Ligands:
1. Endogenous: TRH [TRH|Trh|Trh] (agonist, full agonist; pKi 7.4; rat; PMID 8592728)
2. Approved drug: chlordiazepoxide (antagonist, selective; pKi 4.8; rat; PMID 2566295)
3. Approved drug: chlordiazepoxide (antagonist, selective; pKi 4.7; mouse; PMID 2175902)
4. Approved drug: diazepam (antagonist; pKi 5.2; rat; PMID 2566295)
5. Approved drug: midazolam (antagonist, selective; pKi 5.5; rat; PMID 2566295)
6. MeTRH (agonist, partial agonist; pKi 8.5; human; PMID 5001013)
7. [3H]MeTRH (agonist, partial agonist; pKd 8.5; rat; PMID 6264336)
8. taltirelin (agonist, full agonist; pKi 6.5; human; PMID 23087672)

Target: TRH1 receptor
Family: Thyrotropin-releasing hormone receptors
Genes: human TRHR; mouse Trhr; rat Trhr